# prostate and testis expressed
Organism: Homo sapiens
Source: HGNC, functional category of intercellular communication
Parent category: ligand

Members (4):
PATE1, PATE2, PATE3, PATE4